# relaxin family peptide receptor 2
KEGG ortholog K04307
Symbol: RXFP2, LGR8

Pathways
  Neuroactive ligand-receptor interaction (map04080)
  Relaxin signaling pathway (map04926)

Functional classification
  KEGG Orthology (KO) > Brite Hierarchies > Protein families: signaling and cellular processes > G protein-coupled receptors
  G protein-coupled receptors > Rhodopsin family > Peptide > Relaxin

Genes in model organisms
  Homo sapiens (human): RXFP2
  Mus musculus (house mouse): Rxfp2
  Drosophila melanogaster (fruit fly): Lgr3
  Rattus norvegicus (rat): Rxfp2
  Danio rerio (zebrafish): rxfp2l, rxfp2b, rxfp2a

References
  Hsu SY et al. Activation of orphan receptors by the hormone relaxin. Science 295:671-4 (2002) doi:10.1126/science.1065654
